Reaction: Sulphate-conjugate of thiomethyl-acetaminophen (MNXM1094145) [side 1] + H(+) (MNXM1) [side 2] + ADP (MNXM40333) [side 2] + phosphate (MNXM9) [side 2] = Sulphate-conjugate of thiomethyl-acetaminophen (MNXM1094145) [side 2] + ATP (MNXM3) [side 2] + H2O (WATER) [side 2]
Mass and charge balanced. Transport between compartments.
Compounds:
- Sulphate-conjugate of thiomethyl-acetaminophen (MNXM1094145; biggM:stacmp)
- H(+) (MNXM1; mnx:PROTON), H, charge 1, SMILES [H+]
- ADP (MNXM40333; chebi:456216), C10H12N5O10P2, charge -3, SMILES NC1=NC=NC2=C1N=CN2[C@@H]1O[C@H](COP(=O)([O-])OP(=O)([O-])[O-])[C@@H](O)[C@H]1O
- phosphate (MNXM9; chebi:43474), HO4P, charge -2, SMILES [H]OP(=O)([O-])[O-]
- ATP (MNXM3; chebi:30616), C10H12N5O13P3, charge -4, SMILES NC1=NC=NC2=C1N=CN2[C@@H]1O[C@H](COP(=O)([O-])OP(=O)([O-])OP(=O)([O-])[O-])[C@@H](O)[C@H]1O
- H2O (WATER; mnx:WATER), H2O, charge 0, SMILES [H]O[H]

The same reaction in each source database:
- BiGG: ADP C10H12N5O10P2 [cytosol] + H+ [cytosol] + Phosphate [cytosol] + Sulphate-conjugate of thiomethyl-acetaminophen [extracellular] = ATP C10H12N5O13P3 [cytosol] + H2O H2O [cytosol] + Sulphate-conjugate of thiomethyl-acetaminophen [cytosol]

Names: Efflux of sulphate-thiomethyl-acetaminophen conjugate into hepatic vein

Source identifiers: BiGG STACMPtev
MetaNetX MNXR162783
